A compound

Properties
Formula: C10H12N4O5S
Exact mass: 300.0528
Mol weight: 300.29

This compound is Tazobactam.
KEGG compound C07771

Comment
Same as: D00660

Cross-references
CAS: 89786-04-9
PubChem: 9973
ChEBI: 9421
NIKKAJI: J246.119F
